doublesex- and mab-3-related transcription factor 2
KEGG ortholog K19489
Symbol: DMRT2

Genes in model organisms
  Homo sapiens (human): DMRT2
  Mus musculus (house mouse): Dmrt2
  Drosophila melanogaster (fruit fly): dmrt11E
